Organism: Schizosaccharomyces pombe
Source: Gene Ontology annotations (PomBase) (part 2 of 2)

- frp1 (SPBC1683.09c), Fe(3+)-chelate reductase Frp1: target of metal-dependent deubiquitinase activity, high-throughput mutant phenotype, PMID 26412298
- fhn1 (SPBC1685.13), eisosome assembly protein Fhn1: target of metal-dependent deubiquitinase activity, high-throughput mutant phenotype, PMID 26412298
- SPOM_SPBC16A3.02C (SPBC16A3.02c), uncharacterized protein: target of metal-dependent deubiquitinase activity, high-throughput mutant phenotype, PMID 26412298
- vps10 (SPBC16C6.06), vacuolar protein sorting receptor vps10: target of metal-dependent deubiquitinase activity, high-throughput mutant phenotype, PMID 26412298
- ogm4 (SPBC16C6.09), ER membrane O-mannosyltransferase Ogm4: target of metal-dependent deubiquitinase activity, high-throughput mutant phenotype, PMID 26412298
- pcn1 (SPBC16D10.09), DNA polymerase delta processivity factor: target of metal-dependent deubiquitinase activity, high-throughput mutant phenotype, PMID 26412298
- SPOM_SPBC16E9.02C (SPBC16E9.02c), CUE domain protein: target of metal-dependent deubiquitinase activity, high-throughput mutant phenotype, PMID 26412298
- erg6 (SPBC16E9.05), sterol 24-C-methyltransferase Erg6: target of metal-dependent deubiquitinase activity, high-throughput mutant phenotype, PMID 26412298
- rps3 (SPBC16G5.14c): target of metal-dependent deubiquitinase activity, high-throughput mutant phenotype, PMID 26412298
- ppa2 (SPBC16H5.07c), serine/threonine protein phosphatase PP2A catalytic subunit Ppa2: target of metal-dependent deubiquitinase activity, high-throughput mutant phenotype, PMID 26412298
- SPOM_SPBC16H5.08C (SPBC16H5.08c), ATP-binding cassette sub-family F protein: target of metal-dependent deubiquitinase activity, high-throughput mutant phenotype, PMID 26412298
- ypt1 (SPBC1703.10), GTPase Ypt1: target of metal-dependent deubiquitinase activity, high-throughput mutant phenotype, PMID 26412298
- SPOM_SPBC1703.13C (SPBC1703.13c), inorganic phosphate transporter: target of metal-dependent deubiquitinase activity, high-throughput mutant phenotype, PMID 26412298
- tea4 (SPBC1706.01), tip elongation aberrant protein Tea4: target of metal-dependent deubiquitinase activity, high-throughput mutant phenotype, PMID 26412298
- vrs1 (SPBC1709.02c), valine--tRNA (Val) ligase Vrs1/Vas1: target of metal-dependent deubiquitinase activity, high-throughput mutant phenotype, PMID 26412298
- ngl1 (SPBC1709.14), peptide N-glycanase: target of metal-dependent deubiquitinase activity, high-throughput mutant phenotype, PMID 26412298
- fol1 (SPBC1734.03), dihydropteroate synthase: target of metal-dependent deubiquitinase activity, high-throughput mutant phenotype, PMID 26412298
- mas5 (SPBC1734.11), DNAJ domain-containing protein Mas5: target of metal-dependent deubiquitinase activity, high-throughput mutant phenotype, PMID 26412298
- rsc4 (SPBC1734.15), RSC complex bromodomain subunit Rsc4: target of metal-dependent deubiquitinase activity, high-throughput mutant phenotype, PMID 26412298
- csc3 (SPBC1773.01), WD repeat-containing protein: target of metal-dependent deubiquitinase activity, high-throughput mutant phenotype, PMID 26412298
- sbp1 (SPBC1773.07c), Ran GTPase-binding protein Sbp1: target of metal-dependent deubiquitinase activity, high-throughput mutant phenotype, PMID 26412298
- nrs1 (SPBC1773.10c), asparagine--tRNA (Asn) ligase Nrs1: target of metal-dependent deubiquitinase activity, high-throughput mutant phenotype, PMID 26412298
- fim1 (SPBC1778.06c), fimbrin: target of metal-dependent deubiquitinase activity, high-throughput mutant phenotype, PMID 26412298
- pgr1 (SPBC17A3.07), glutathione reductase Pgr1;glutathione-disulfide reductase Pgr1: target of metal-dependent deubiquitinase activity, high-throughput mutant phenotype, PMID 26412298
- nep1 (SPBC17D11.01), NEDD8 protease Nep1: target of metal-dependent deubiquitinase activity, high-throughput mutant phenotype, PMID 26412298
- tif301 (SPBC17D11.05), translation initiation factor eIF3 core subunit a: target of metal-dependent deubiquitinase activity, high-throughput mutant phenotype, PMID 26412298
- rpn2 (SPBC17D11.07c), proteasome regulatory subunit Rpn2: target of metal-dependent deubiquitinase activity, high-throughput mutant phenotype, PMID 26412298
- nup85 (SPBC17G9.04c), nucleoporin Nup85: target of metal-dependent deubiquitinase activity, high-throughput mutant phenotype, PMID 26412298
- pyr1 (SPBC17G9.11c), pyruvate carboxylase Pyr1: target of metal-dependent deubiquitinase activity, high-throughput mutant phenotype, PMID 26412298
- SPOM_SPBC18E5.01 (SPBC18E5.01), cycloisomerase 2 family protein: target of metal-dependent deubiquitinase activity, high-throughput mutant phenotype, PMID 26412298
- lcb1 (SPBC18E5.02c), serine palmitoyl transferase A subunit: target of metal-dependent deubiquitinase activity, high-throughput mutant phenotype, PMID 26412298
- rpl1001 (SPBC18E5.04), 60S ribosomal protein L10: target of metal-dependent deubiquitinase activity, high-throughput mutant phenotype, PMID 26412298
- lcf1 (SPBC18H10.02), long-chain-fatty-acid-CoA ligase Lcf1: target of metal-dependent deubiquitinase activity, high-throughput mutant phenotype, PMID 26412298
- any1 (SPBC18H10.20c), arrestin-related substrate adaptor Any1: target of metal-dependent deubiquitinase activity, high-throughput mutant phenotype, PMID 26412298
- ape2 (SPBC1921.05), aminopeptidase Ape2: target of metal-dependent deubiquitinase activity, high-throughput mutant phenotype, PMID 26412298
- rcr1 (SPBC19C7.05), protein Rcr1: target of metal-dependent deubiquitinase activity, high-throughput mutant phenotype, PMID 26412298
- sac11 (SPBC19F5.03), inositol polyphosphate phosphatase: target of metal-dependent deubiquitinase activity, high-throughput mutant phenotype, PMID 26412298
- yap18 (SPBC19F8.03c), ENTH/VHS domain protein: target of metal-dependent deubiquitinase activity, high-throughput mutant phenotype, PMID 26412298
- bgs1 (SPBC19G7.05c), primary septum and spore wall linear 1,3-beta-glucan synthase catalytic subunit Bgs1: target of metal-dependent deubiquitinase activity, high-throughput mutant phenotype, PMID 26412298
- leu1 (SPBC1A4.02c), 3-isopropylmalate dehydrogenase: target of metal-dependent deubiquitinase activity, high-throughput mutant phenotype, PMID 26412298
- cct3 (SPBC1A4.08c), chaperonin-containing T-complex gamma subunit Cct3: target of metal-dependent deubiquitinase activity, high-throughput mutant phenotype, PMID 26412298
- sec13 (SPBC215.15), GATOR2-SEACAT complex/COPII-coated vesicle component/nuclear pore outer ring WD repeat protein Sec13: target of metal-dependent deubiquitinase activity, high-throughput mutant phenotype, PMID 26412298
- cct7 (SPBC25H2.12c), chaperonin-containing T-complex eta subunit Cct7: target of metal-dependent deubiquitinase activity, high-throughput mutant phenotype, PMID 26412298
- thi2 (SPBC26H8.01), thiamine thiazole synthase: target of metal-dependent deubiquitinase activity, high-throughput mutant phenotype, PMID 26412298
- nda3 (SPBC26H8.07c), beta-1 tubulin: target of metal-dependent deubiquitinase activity, high-throughput mutant phenotype, PMID 26412298
- rpb1 (SPBC28F2.12), DNA-directed RNA polymerase II subunit Rpb1: target of metal-dependent deubiquitinase activity, high-throughput mutant phenotype, PMID 26412298
- fib1 (SPBC2D10.10c), fibrillarin: target of metal-dependent deubiquitinase activity, high-throughput mutant phenotype, PMID 26412298
- hrs1 (SPBC2G2.12), histidine--tRNA (His) ligase Hrs1: target of metal-dependent deubiquitinase activity, high-throughput mutant phenotype, PMID 26412298
- hmt2 (SPBC2G5.06c), sulfide-quinone oxidoreductase: target of metal-dependent deubiquitinase activity, high-throughput mutant phenotype, PMID 26412298
- bpl1 (SPBC30D10.07c), biotin-protein ligase: target of metal-dependent deubiquitinase activity, high-throughput mutant phenotype, PMID 26412298
- smi1 (SPBC30D10.17c), beta-glucan synthase adaptor protein Smi1: target of metal-dependent deubiquitinase activity, high-throughput mutant phenotype, PMID 26412298
- rtn1 (SPBC31A8.01c), reticulon Rtn1: target of metal-dependent deubiquitinase activity, high-throughput mutant phenotype, PMID 26412298
- pmr1 (SPBC31E1.02c), P-type calcium transport ATPase Pmr1: target of metal-dependent deubiquitinase activity, high-throughput mutant phenotype, PMID 26412298
- pep12 (SPBC31E1.04), SNARE Pep12: target of metal-dependent deubiquitinase activity, high-throughput mutant phenotype, PMID 26412298
- bch1 (SPBC31F10.16), ChAPs family protein: target of metal-dependent deubiquitinase activity, high-throughput mutant phenotype, PMID 26412298
- css1 (SPBC32F12.01c), inositol phosphosphingolipid phospholipase C Css1: target of metal-dependent deubiquitinase activity, high-throughput mutant phenotype, PMID 26412298
- act1 (SPBC32H8.12c), actin: target of metal-dependent deubiquitinase activity, high-throughput mutant phenotype, PMID 26412298
- rpb4 (SPBC337.14), DNA-directed RNA polymerase II subunit Rpb4: target of metal-dependent deubiquitinase activity, high-throughput mutant phenotype, PMID 26412298
- rpn1301 (SPBC342.04), proteasome regulatory subunit rpn1301: target of metal-dependent deubiquitinase activity, high-throughput mutant phenotype, PMID 26412298
- rga6 (SPBC354.13), Rho-type GTPase-activating protein Rga6: target of metal-dependent deubiquitinase activity, high-throughput mutant phenotype, PMID 26412298
- mfs3 (SPBC36.03c), spermidine family transporter: target of metal-dependent deubiquitinase activity, high-throughput mutant phenotype, PMID 26412298
- csr103 (SPBC365.01), sec14 family protein: target of metal-dependent deubiquitinase activity, high-throughput mutant phenotype, PMID 26412298
- rpl2101 (SPBC365.03c), 60S ribosomal protein eL21: target of metal-dependent deubiquitinase activity, high-throughput mutant phenotype, PMID 26412298
- vti1 (SPBC3B9.10), SNARE protein Vti1: target of metal-dependent deubiquitinase activity, high-throughput mutant phenotype, PMID 26412298
- sul1 (SPBC3H7.02), sulfate transporter: target of metal-dependent deubiquitinase activity, high-throughput mutant phenotype, PMID 26412298
- hhp1 (SPBC3H7.15), serine/threonine protein kinase (CK1 family) Hhp1: target of metal-dependent deubiquitinase activity, high-throughput mutant phenotype, PMID 26412298
- uch2 (SPBC409.06), ubiquitin hydrolase Uch2: target of metal-dependent deubiquitinase activity, high-throughput mutant phenotype, PMID 26412298
- rhb1 (SPBC428.16c), Rheb GTPase Rhb1: target of metal-dependent deubiquitinase activity, high-throughput mutant phenotype, PMID 26412298
- SPBC460.02c: target of metal-dependent deubiquitinase activity, high-throughput mutant phenotype, PMID 26412298
- nuc1 (SPBC4C3.05c), DNA-directed RNA polymerase I core subunit Nuc1: target of metal-dependent deubiquitinase activity, high-throughput mutant phenotype, PMID 26412298
- str1 (SPBC4F6.09), siderophore-Fe(3+) transporter Str1: target of metal-dependent deubiquitinase activity, high-throughput mutant phenotype, PMID 26412298
- arf1 (SPBC4F6.18c), ADP-ribosylation factor-like protein Arf1: target of metal-dependent deubiquitinase activity, high-throughput mutant phenotype, PMID 26412298
- anc1 (SPBC530.10c), ATP:ADP antiporter Anc1: target of metal-dependent deubiquitinase activity, high-throughput mutant phenotype, PMID 26412298
- rpl1901 (SPBC56F2.02), 60S ribosomal protein L19: target of metal-dependent deubiquitinase activity, high-throughput mutant phenotype, PMID 26412298
- ilv5 (SPBC56F2.12), acetohydroxyacid reductoisomerase: target of metal-dependent deubiquitinase activity, high-throughput mutant phenotype, PMID 26412298
- rpn7 (SPBC582.07c), proteasome regulatory particle lid subunit RPN7: target of metal-dependent deubiquitinase activity, high-throughput mutant phenotype, PMID 26412298
- erg9 (SPBC646.05c), squalene synthase Erg9: target of metal-dependent deubiquitinase activity, high-throughput mutant phenotype, PMID 26412298
- oss1 (SPBC646.08c), oxysterol binding protein: target of metal-dependent deubiquitinase activity, high-throughput mutant phenotype, PMID 26412298
- sds23 (SPBC646.13), protein sds23: target of metal-dependent deubiquitinase activity, high-throughput mutant phenotype, PMID 26412298
- gnd1 (SPBC660.16), phosphogluconate dehydrogenase: target of metal-dependent deubiquitinase activity, high-throughput mutant phenotype, PMID 26412298
- ubp14 (SPBC6B1.06c), ubiquitin hydrolase Ubp14: target of metal-dependent deubiquitinase activity, high-throughput mutant phenotype, PMID 26412298
- npp1 (SPBC725.05c), nucleotide pyrophosphatase: target of metal-dependent deubiquitinase activity, high-throughput mutant phenotype, PMID 26412298
- ste13 (SPBC776.09), DExD/H-box ATP-dependent RNA helicase DHH1: target of metal-dependent deubiquitinase activity, high-throughput mutant phenotype, PMID 26412298
- ucp8 (SPBC83.01), UBA/EH/EF hand domain protein Ucp8: target of metal-dependent deubiquitinase activity, high-throughput mutant phenotype, PMID 26412298
- SPOM_SPBC83.16C (SPBC83.16c), uncharacterized protein: target of metal-dependent deubiquitinase activity, high-throughput mutant phenotype, PMID 26412298
- thf1 (SPBC839.16), C1-5,6,7,8-tetrahydrofolate (THF) synthase, trifunctional enzyme Thf1: target of metal-dependent deubiquitinase activity, high-throughput mutant phenotype, PMID 26412298
- SPOM_SPBC887.17 (SPBC887.17), transmembrane transporter: target of metal-dependent deubiquitinase activity, high-throughput mutant phenotype, PMID 26412298
- irs1 (SPBC8D2.06), isoleucine--tRNA(Ile) ligase Irs1: target of metal-dependent deubiquitinase activity, high-throughput mutant phenotype, PMID 26412298
- pho84 (SPBC8E4.01c), inorganic phosphate transporter: target of metal-dependent deubiquitinase activity, high-throughput mutant phenotype, PMID 26412298
- clc1 (SPBC9B6.08), clathrin light chain Clc1: target of metal-dependent deubiquitinase activity, high-throughput mutant phenotype, PMID 26412298
- puf2 (SPBP35G2.14), pumilio family RNA-binding protein Puf2: target of metal-dependent deubiquitinase activity, high-throughput mutant phenotype, PMID 26412298
- ppb1 (SPBP4H10.04), calcium-dependent serine/threonine protein phosphatase calcineurin catalytic subunit Ppb1: target of metal-dependent deubiquitinase activity, high-throughput mutant phenotype, PMID 26412298
- spt16 (SPBP8B7.19), histone H2A-H2B chaperone, FACT complex subunit Spt16: target of metal-dependent deubiquitinase activity, high-throughput mutant phenotype, PMID 26412298
- rnf10 (SPBP8B7.23), ubiquitin-protein ligase E3: target of metal-dependent deubiquitinase activity, high-throughput mutant phenotype, PMID 26412298
- cmt2 (SPBPB21E7.04c), catechol O-methyltransferase 2: target of metal-dependent deubiquitinase activity, high-throughput mutant phenotype, PMID 26412298
- cop1 (SPBPJ4664.04), coatomer alpha subunit protein: target of metal-dependent deubiquitinase activity, high-throughput mutant phenotype, PMID 26412298
- tal1 (SPCC1020.06c), transaldolase: target of metal-dependent deubiquitinase activity, high-throughput mutant phenotype, PMID 26412298
- oca2 (SPCC1020.10), serine/threonine protein kinase Oca2: target of metal-dependent deubiquitinase activity, high-throughput mutant phenotype, PMID 26412298
- rpl101 (SPCC1183.08c), 60S ribosomal protein uL1: target of metal-dependent deubiquitinase activity, high-throughput mutant phenotype, PMID 26412298
- cbl1 (SPCC11E10.01), cystathionine beta-lyase: target of metal-dependent deubiquitinase activity, high-throughput mutant phenotype, PMID 26412298
- nmt1 (SPCC1223.02), 4-amino-5-hydroxymethyl-2-methylpyrimidine phosphate synthase Nmt1: target of metal-dependent deubiquitinase activity, high-throughput mutant phenotype, PMID 26412298
- ght5 (SPCC1235.14), plasma membrane high-affinity glucose/fructose:proton symporter Ght5: target of metal-dependent deubiquitinase activity, high-throughput mutant phenotype, PMID 26412298
- ags1 (SPCC1281.01), cell wall alpha-1,3-glucan synthase Ags1: target of metal-dependent deubiquitinase activity, high-throughput mutant phenotype, PMID 26412298
- ole1 (SPCC1281.06c), acyl-coA desaturase: target of metal-dependent deubiquitinase activity, high-throughput mutant phenotype, PMID 26412298
- gst4 (SPCC1281.07c), glutathione S-transferase: target of metal-dependent deubiquitinase activity, high-throughput mutant phenotype, PMID 26412298
- gdh2 (SPCC132.04c), NAD-dependent glutamate dehydrogenase Gdh2: target of metal-dependent deubiquitinase activity, high-throughput mutant phenotype, PMID 26412298
- SPOM_SPCC1322.09 (SPCC1322.09), uncharacterized protein: target of metal-dependent deubiquitinase activity, high-throughput mutant phenotype, PMID 26412298
- vtc4 (SPCC1322.14c), transporter chaperone complex subunit vtc4: target of metal-dependent deubiquitinase activity, high-throughput mutant phenotype, PMID 26412298
- nup211 (SPCC162.08c), nucleoporin nup211: target of metal-dependent deubiquitinase activity, high-throughput mutant phenotype, PMID 26412298
- sap1 (SPCC1672.02c), switch-activating protein Sap1: target of metal-dependent deubiquitinase activity, high-throughput mutant phenotype, PMID 26412298
- yrs1 (SPCC1672.05c), tyrosine--tRNA (Tyr) ligase Yrs1: target of metal-dependent deubiquitinase activity, high-throughput mutant phenotype, PMID 26412298
- utp21 (SPCC1672.07), U3 snoRNP-associated protein Utp21: target of metal-dependent deubiquitinase activity, high-throughput mutant phenotype, PMID 26412298
- SPOM_SPCC1672.11C (SPCC1672.11c), P-type ATPase P5 type: target of metal-dependent deubiquitinase activity, high-throughput mutant phenotype, PMID 26412298
- rpt4 (SPCC1682.16), proteasome regulatory subunit Rpt4: target of metal-dependent deubiquitinase activity, high-throughput mutant phenotype, PMID 26412298
- pin1 (SPCC16C4.03), peptidyl-prolyl cis-trans isomerase Pin1: target of metal-dependent deubiquitinase activity, high-throughput mutant phenotype, PMID 26412298
- sts5 (SPCC16C4.09), Dis3L2-like 3'-5'-exoribonuclease: target of metal-dependent deubiquitinase activity, high-throughput mutant phenotype, PMID 26412298
- ppe1 (SPCC1739.12), serine/threonine protein phosphatase PP6 catalytic subunit Ppe1: target of metal-dependent deubiquitinase activity, high-throughput mutant phenotype, PMID 26412298
- fum1 (SPCC18.18c), fumarate hydratase: target of metal-dependent deubiquitinase activity, high-throughput mutant phenotype, PMID 26412298
- pcs60 (SPCC1827.03c), acetyl-CoA ligase: target of metal-dependent deubiquitinase activity, high-throughput mutant phenotype, PMID 26412298
- bgs4 (SPCC1840.02c), cell wall and secondary septum 1,6 branched 1,3-beta-glucan synthase catalytic subunit Bgs4: target of metal-dependent deubiquitinase activity, high-throughput mutant phenotype, PMID 26412298
- SPOM_SPCC1840.07C (SPCC1840.07c), phosphoprotein phosphatase: target of metal-dependent deubiquitinase activity, high-throughput mutant phenotype, PMID 26412298
- bfr1 (SPCC18B5.01c), plasma membrane brefeldin A efflux transporter Bfr1: target of metal-dependent deubiquitinase activity, high-throughput mutant phenotype, PMID 26412298
- cds1 (SPCC18B5.11c), replication checkpoint kinase cds1: target of metal-dependent deubiquitinase activity, high-throughput mutant phenotype, PMID 26412298
- acs1 (SPCC191.02c), acetyl-CoA ligase: target of metal-dependent deubiquitinase activity, high-throughput mutant phenotype, PMID 26412298
- pdr16 (SPCC23B6.04c), sec14 family protein: target of metal-dependent deubiquitinase activity, high-throughput mutant phenotype, PMID 26412298
- rps1702 (SPCC24B10.09), 40S ribosomal protein eS17: target of metal-dependent deubiquitinase activity, high-throughput mutant phenotype, PMID 26412298
- ear1 (SPCC285.10c), SPRY domain membrane protein, specificity factor required for ubiquitination Ear1: target of metal-dependent deubiquitinase activity, high-throughput mutant phenotype, PMID 26412298
- pho843 (SPCC2H8.02), inorganic phosphate transporter: target of metal-dependent deubiquitinase activity, high-throughput mutant phenotype, PMID 26412298
- sec231 (SPCC31H12.07), COPII cargo receptor subunit Sec23a: target of metal-dependent deubiquitinase activity, high-throughput mutant phenotype, PMID 26412298
- SPOM_SPCC320.08 (SPCC320.08), transporter: target of metal-dependent deubiquitinase activity, high-throughput mutant phenotype, PMID 26412298
- ura4 (SPCC330.05c), orotidine 5'-phosphate decarboxylase Ura4: target of metal-dependent deubiquitinase activity, high-throughput mutant phenotype, PMID 26412298
- naa15 (SPCC338.07c), NatA N-acetyltransferase complex regulatory subunit Naa15: target of metal-dependent deubiquitinase activity, high-throughput mutant phenotype, PMID 26412298
- ser3 (SPCC364.07), D-3 phosphoglycerate dehydrogenase Ser3: target of metal-dependent deubiquitinase activity, high-throughput mutant phenotype, PMID 26412298
- mam301 (SPCC4B3.03c), protein Mam30: target of metal-dependent deubiquitinase activity, high-throughput mutant phenotype, PMID 26412298
- mid1 (SPCC4B3.15), anillin-related medial ring protein Mid1: target of metal-dependent deubiquitinase activity, high-throughput mutant phenotype, PMID 26412298
- SPOM_SPCC4G3.12C (SPCC4G3.12c), ubiquitin-protein ligase E3: target of metal-dependent deubiquitinase activity, high-throughput mutant phenotype, PMID 26412298
- cue1 (SPCC4G3.13c), CUE domain-containing Cue1/4 family protein: target of metal-dependent deubiquitinase activity, high-throughput mutant phenotype, PMID 26412298
- SPOM_SPCC569.06 (SPCC569.06), uncharacterized protein: target of metal-dependent deubiquitinase activity, high-throughput mutant phenotype, PMID 26412298
- rps20 (SPCC576.09), 40S ribosomal protein uS10: target of metal-dependent deubiquitinase activity, high-throughput mutant phenotype, PMID 26412298
- rpt3 (SPCC576.10c), proteasome regulatory subunit Rpt3: target of metal-dependent deubiquitinase activity, high-throughput mutant phenotype, PMID 26412298
- SPOM_SPCC622.14 (SPCC622.14), GTPase-activating protein: target of metal-dependent deubiquitinase activity, high-throughput mutant phenotype, PMID 26412298
- eis1 (SPCC63.14), eisosome assembly protein Eis1: target of metal-dependent deubiquitinase activity, high-throughput mutant phenotype, PMID 26412298
- pmd1 (SPCC663.03), leptomycin transmembrane transporter Pmd1: target of metal-dependent deubiquitinase activity, high-throughput mutant phenotype, PMID 26412298
- SPOM_SPCC663.09C (SPCC663.09c), dehydrogenase: target of metal-dependent deubiquitinase activity, high-throughput mutant phenotype, PMID 26412298
- put1 (SPCC70.03c), proline dehydrogenase: target of metal-dependent deubiquitinase activity, high-throughput mutant phenotype, PMID 26412298
- vps35 (SPCC777.13), retromer complex subunit Vps35: target of metal-dependent deubiquitinase activity, high-throughput mutant phenotype, PMID 26412298
- SPOM_SPCC794.03 (SPCC794.03), thiamine transporter: target of metal-dependent deubiquitinase activity, high-throughput mutant phenotype, PMID 26412298
- psy1 (SPCC825.03c), plasma membrane SNARE Psy1: target of metal-dependent deubiquitinase activity, high-throughput mutant phenotype, PMID 26412298
- cut15 (SPCC962.03c), karyopherin alpha Cut15: target of metal-dependent deubiquitinase activity, high-throughput mutant phenotype, PMID 26412298
- gst2 (SPCC965.07c), glutathione S-transferase Gst2: target of metal-dependent deubiquitinase activity, high-throughput mutant phenotype, PMID 26412298
- SPOM_SPCC965.13 (SPCC965.13), pyridoxal family membrane transporter: target of metal-dependent deubiquitinase activity, high-throughput mutant phenotype, PMID 26412298
- rpl35A01 (SPCP31B10.08c), 60S ribosomal protein eL33: target of metal-dependent deubiquitinase activity, high-throughput mutant phenotype, PMID 26412298

Protein: ubp5
Regulator gene: SPCC188.08c, ubiquitin hydrolase Ubp5
